Biotinyl-5-AMP (cpd03517) in ModelSEED biochemistry

formula C20H27N7O9PS, charge -1, mass 572.0; SMILES Nc1ncnc2c1ncn2[C@@H]1O[C@H](COP(=O)([O-])OC(=O)CCCC[C@@H]2SC[C@@H]3NC(=O)N[C@@H]32)[C@@H](O)[C@H]1O; InChIKey UTQCSTJVMLODHM-RHCAYAJFSA-M

Synonyms: Biotinyl-5'-AMP; biotinyl-5'-adenylate (1-)

KEGG C05921; ChEBI 62414; BiGG btamp

Consumed in:
- PPi + Biotinyl-5-AMP => ATP + H+ + BIOT (rxn00792, EC 6.2.1.11, 6.3.4.10)
- CoA + Biotinyl-5-AMP => AMP + H+ + Biotinyl-CoA (rxn02669, EC 6.2.1.11)
- Biotinyl-5-AMP + Apo-[carboxylase] <=> AMP + 2 H+ + Holo-[carboxylase] (rxn06864, EC 6.3.4.10, 6.3.4.11)
- Biotinyl-5-AMP + L-lysyl-[protein] <=> AMP + 2 H+ + N(6)-biotinyl-L-lysyl-[protein] (rxn54720)